A human disease entry

[Genes]
- MDM2 (MDM2 proto-oncogene)

Name of this disease: Lessel-Kubisch syndrome
KEGG disease H03090
Category: Congenital malformation

Lessel-Kubisch syndrome (LSKB) is a segmental progeroid syndrome characterized by short stature, pinched facial features, prematurely gray hair, scleroderma-like skin changes, a high-pitched voice, hypogonadism, small kidneys, and consequent kidney failure, followed by severe arterial hypertension. A homozygous germline mutation in MDM2 has been identified in a patient. MDM2 encodes an E3 ubiquitin ligase that regulates the tumor suppressor p53, a master regulator of the cellular response to stress.

[Classification]
- Human diseases in ICD-11 classification > 20 Developmental anomalies > Multiple developmental anomalies or syndromes > LD2B  Syndromes with premature ageing appearance as a major feature

[Cross-references]
- ICD-11: LD2B
- OMIM: 618681

[References]
- Lessel D et al. Dysfunction of the MDM2/p53 axis is linked to premature aging. J Clin Invest 127:3598-3608 (2017) doi:10.1172/JCI92171
